Reaction: Amplex Red (MNXM1133073) + O2 (MNXM735438) = resorufin (MNXM80720) + 2 H2O (WATER)
Not balanced or not checked.
Compounds:
- Amplex Red (MNXM1133073; sabiorkM:32153), C14H11NO4, charge 0, SMILES CC(=O)N1C2=CC=C(O)C=C2OC2=C1C=CC(O)=C2
- O2 (MNXM735438; chebi:15379), O2, charge 0, SMILES O=O
- resorufin (MNXM80720; chebi:51602), C12H7NO3, charge 0, SMILES O=C1C=CC2=NC3=CC=C(O)C=C3OC2=C1
- H2O (WATER; mnx:WATER), H2O, charge 0, SMILES [H]O[H]

The same reaction in each source database:
- SABIO-RK: O2 + Amplex Red = 2 H2O + Resorufin

Names: laccase
EC numbers: 1.10.3.2 (laccase)
Source identifiers: SABIO-RK 15786
MetaNetX MNXR195170
